# fatty acid omega-hydroxy dehydrogenase
KEGG ortholog K15403
Symbol: ACE, HTH
EC: 1.1.-.-

[Reactions catalysed]
- 16-Hydroxypalmitate <=> 16-Oxopalmitate (R09448)
- 18-Hydroxyoleate <=> 18-Oxooleate (R09455)
- 22-Hydroxydocosanoate <=> 22-Oxodocosanoate (R09456)

[Pathways]
- Cutin, suberine and wax biosynthesis (map00073)

[Genes in model organisms]
- Arabidopsis thaliana (thale cress): HTH
- Oryza sativa japonica (Japanese rice): 4345513, 4346864

[References]
- Kurdyukov S et al. Genetic and biochemical evidence for involvement of HOTHEAD in the biosynthesis of long-chain alpha-,omega-dicarboxylic fatty acids and formation of extracellular matrix. Planta 224:315-29 (2006) doi:10.1007/s00425-005-0215-7
- Krolikowski KA et al. Isolation and characterization of the Arabidopsis organ fusion gene HOTHEAD. Plant J 35:501-11 (2003) doi:10.1046/j.1365-313X.2003.01824.x
